Phenol Family: biotransformation pathway (enviPath, EAWAG-BBD)

The Phenol Family pathway map includes the aerobic metabolic pathways for phenol, phenolboronic acid, and diphenyl ether. Phenylboronic acid is an aromatic boronic acid. Boronic acids are used for a variety of purposes, including insect pest control ([http://www.ncbi.nlm.nih.gov/pubmed/5413091|Settepani et al., 1970]). Plant cell walls and some bacterial quorum-sensing molecules contain borate esters ([http://www.ncbi.nlm.nih.gov/pubmed/11679668|O`Neill et al., 2001], [http://www.ncbi.nlm.nih.gov/pubmed/11823863|Chen et al., 2002]), and antibiotic compounds containing boron are synthesized by some bacteria ([http://www.ncbi.nlm.nih.gov/pubmed/7532644|Irschik et al., 1995], [http://www.ncbi.nlm.nih.gov/pubmed/8695905|Kohno et al., 1996]). The initial step in the degradation of phenylboronic acid can be carried out by Arthrobacter nicotinovorans strain PBA, which converts the compound to phenol under aerobic conditions ([http://www.ncbi.nlm.nih.gov/pubmed/12839810|Negrete-Raymond et al., 2003]). Boron is predicted to be released from phenylboronic acid as orthoboric acid (B(OH)3), although the production of this compound has not yet been experimentally verified. A. nicotinovorans strain PBA has also been shown to oxidize other aromatic boronic acids. The yeast Trichosporon cutaneum ([http://www.ncbi.nlm.nih.gov/pubmed/17425111|Gerginova et al., 2007]) or the bacterium Brevibacterium fuscum ([http://www.ncbi.nlm.nih.gov/pubmed/14478080|Nakagawa & Takeda, 1962]), and several other bacteria, can aerobically degrade phenol to catechol. The anaerobic biodegradation of phenol is covered elsewhere. Diphenyl ether (DE) and its halogenated cogeners are compounds of environmental concern. Polybrominated DEs (PBDEs) are used as flame retardants. Sphingomonas sp. strain SS3 aerobically degrades diphenyl ether and its monochlorinated derivatives through angular dioxygenation to phenol and catechol via cis-1,2-dihydrodihydroxydiphenyl ether ([http://www.ncbi.nlm.nih.gov/pubmed/1444384|Schmidt et al., 1992]). Sphingomonas strain PH-07 aerobically degrades diphenyl ether and its mono-, di-, and tri-brominated derivatives to 2,3-dihydroxydiphenyl ether, which it degrades to phenol and 2-hydroxymuconate ([http://www.ncbi.nlm.nih.gov/pubmed/17694301|Kim et al., 2007]).